Gene list: KEGG_PYRIMIDINE_METABOLISM
Species: Arabidopsis thaliana
Database: PlantGSEA
Description: Pyrimidine metabolism

NA
Authors: Liming Lai and Xijin Ge
Collection: KEGG

Genes (68):
- AT1G01210 (DNA-directed RNA polymerase, subunit M, archaeal)
- AT1G30820 (CTP synthase family protein)
- AT1G61700 (RNA polymerases N / 8 kDa subunit)
- AT1G72880 (Survival protein SurE-like phosphatase/nucleotidase)
- AT2G34890 (CTP synthase family protein)
- AT3G18680 (Amino acid kinase family protein)
- AT3G48540 (Cytidine/deoxycytidylate deaminase family protein)
- AT3G54470 (uridine 5'-monophosphate synthase / UMP synthase (PYRE-F) (UMPS))
- AT4G13720 (Inosine triphosphate pyrophosphatase family protein)
- AT4G14930 (Survival protein SurE-like phosphatase/nucleotidase)
- AT4G23900 (Nucleoside diphosphate kinase family protein)
- AT5G14580 (polyribonucleotide nucleotidyltransferase)
- AT5G63960 (DNA polymerase delta subunit 1)
- BETA-UP (beta-ureidopropionase)
- CARA (carbamoyl phosphate synthetase A)
- CARB (carbamoyl phosphate synthetase B)
- CDA1 (cytidine deaminase 1)
- DPB2 (DNA polymerase epsilon subunit B2)
- DUT1 (DUTP-PYROPHOSPHATASE-LIKE 1)
- emb2742 (CTP synthase family protein)
- EMB2813 (DNA primase, large subunit family)
- ICU2 (DNA-directed DNA polymerase)
- NDPK2 (nucleoside diphosphate kinase 2)
- NF-YC10 (nuclear factor Y, subunit C10)
- NRPA1 (nuclear RNA polymerase A1)
- NRPA2 (nuclear RNA polymerase A2)
- NRPB1 (RNA polymerase II large subunit)
- NRPB10 (RNA polymerases N / 8 kDa subunit)
- NRPB11 (DNA-directed RNA polymerase, RBP11-like protein)
- NRPB12 (DNA directed RNA polymerase, 7 kDa subunit)
- NRPB2 (DNA-directed RNA polymerase family protein)
- NRPB3 (DNA-directed RNA polymerase family protein)
- NRPB4 (RNA polymerase II, Rpb4, core protein)
- NRPB5 (Eukaryotic rpb5 RNA polymerase subunit family protein)
- NRPB6A (RNA polymerase Rpb6)
- NRPB6B (RNA polymerase Rpb6)
- NRPB7 (DNA-directed RNA polymerase II)
- NRPB8A (RNA polymerase Rpb8)
- NRPB8B (RNA polymerase Rpb8)
- NRPB9A (RNA polymerases M/15 Kd subunit)
- NRPC1 (nuclear RNA polymerase C1)
- NRPC2 (nuclear RNA polymerase C2)
- NRPD2B (nuclear RNA polymerase D2B)
- NRPD7 (RNA polymerase Rpb7-like, N-terminal domain-containing protein)
- NRPE5 (Eukaryotic rpb5 RNA polymerase subunit family protein)
- NRPE7 (RNA polymerase Rpb7-like, N-terminal domain-containing protein)
- NTRB (NADPH-dependent thioredoxin reductase B)
- POLA2 (DNA polymerase alpha 2)
- POLA3 (DNA primase POLA3)
- POLD2 (DNA polymerase delta small subunit)
- POLD3 (DNA-directed DNA polymerase)
- POLD4 (polymerase delta 4)
- PYD2 (pyrimidine 2)
- PYR4 (pyrimidin 4)
- PYR6 (P-loop containing nucleoside triphosphate hydrolases superfamily protein)
- PYRB (PYRIMIDINE B)
- PYRD (pyrimidine d)
- RIF10 (polyribonucleotide nucleotidyltransferase)
- RNR1 (ribonucleotide reductase 1)
- RNR2A (ribonucleotide reductase 2A)
- RPC14 (RNApolymerase 14 kDa subunit)
- THY-1 (thymidylate synthase 1)
- TIL1 (DNA polymerase epsilon catalytic subunit)
- TIL2 (DNA polymerase epsilon catalytic subunit)
- TK1a (Thymidine kinase)
- TK1b (Thymidine kinase)
- TSO2 (Ferritin/ribonucleotide reductase-like family protein)
- UPP (uracil phosphoribosyltransferase)
